Regulon: HrcA regulon
Species: Sulfitobacter sp. EE-36
Database: RegPrecise 3
Biological process: Heat shock response
Effector: Heat shock
Regulator family: HrcA
Regulator locus tag: EE36_07363
Regulog: HrcA - Rhodobacterales
Regulator type: Transcription factor
Regulation mode: repressor
Size: 2 genes in 1 operons
Method: comparative genomics reconstruction; positions are relative to the first gene's start codon

Regulated operons:
- groS-groL. Site: TTAGCACTCGGCAGGGCTGAGTGCTAA at -92 (score 7.6). Genes: groS (EE36_03888): Heat shock protein 60 family co-chaperone GroES; groL (EE36_03883): Heat shock protein 60 family chaperone GroEL.
